22-carboxy-docosanoyl-CoA (cpd31991) in ModelSEED biochemistry

formula C43H71N7O19P3S, charge -5, mass 1115.051; SMILES CC(C)(COP(=O)([O-])OP(=O)([O-])OC[C@H]1O[C@@H](n2cnc3c(N)ncnc32)[C@H](O)[C@@H]1OP(=O)([O-])[O-])[C@@H](O)C(=O)NCCC(=O)NCCSC(=O)CCCCCCCCCCCCCCCCCCCCC(=O)[O-]; InChIKey YFVKVAPATGWZOF-RMCJPFTISA-I

Synonyms: C22:0-DCA-CoA; docosanedioic acid-CoA; docosanedioyl coenzyme A; docosanedioyl-CoA

MetaCyc CPD-14775

Formed in:
- H2O + NADP + 22-oxo-behenoyl-CoA => NADPH + 2 H+ + 22-carboxy-docosanoyl-CoA (rxn44416)
Consumed in:
- Glycerol-3-phosphate + 22-carboxy-docosanoyl-CoA <=> CoA + 1-lyso-2-C22:0-alpha,omega-dicaboxyl-phosphatidic acid (rxn41621, EC 2.3.1.198)